Tracazolate (USAN/INN)
KEGG drug D06200

[Properties]
Formula: C16H24N4O2
Exact mass: 304.1899
Mol weight: 304.39

[Efficacy]
Sedative-hypnotic

[Cross-references]
CAS: 41094-88-6
PubChem: 47207858
LigandBox: D06200
NIKKAJI: J16.874B
